Pathway figure: Signaling by the sst2A receptor upon activation by different somatostatin analogs
Paper: Agonist-Biased Signaling at the sst2A Receptor: The Multi-Somatostatin Analogs KE108 and SOM230 Activate and Antagonize Distinct Signaling Pathways. Renzo Cescato, et al. Mol Endocrinol. 2010 Jan;24(1):240-249. PMC2802896, F9

Caption: Signaling by the sst2A receptor upon activation by different somatostatin analogs. Top, In HEK293 cells, SS-14 and octreotide (SS/Oct) inhibit adenylyl cyclase (AC) and stimulate cytosolic calcium via Gi/Go, whereas they increase ERK phosphorylation by two distinct mechanisms: a Gi/Go-mediated pathway, which is inhibited by pertussis toxin, as well as a pertussis toxin-insensitive process, shown by X. Although SOM230 and KE108 (Som/KE) behave as full agonists to inhibit adenylyl cyclase, they antagonize the pertussis toxin-sensitive process that leads to an increase in intracellular calcium. Moreover, because the effect of SOM230 and KE108 to stimulate ERK phosphorylation is completely blocked by pertussis toxin, this action occurs solely via Gi/Go, and these analogs antagonize SS-14 stimulation of ERK phosphorylation by this pertussis toxin-insensitive pathway. Bottom, In AR42J cells, SS-14 and octreotide (SS/Oct) inhibit adenylyl cyclase (AC) via Gi/Go but act by the pertussis toxin-insensitive G protein G14 to stimulate ERK phosphorylation and increase cytosolic calcium. SOM230 and KE108 (Som/KE) are only able to activate Gi/Go signaling and act as antagonists for sst2A receptor signaling via G14.
